D-gluconate degradation in Rattus norvegicus (Rat)

Class: Carbohydrate acid metabolism

Member: Gluconokinase, gene Idnk, UniProt Q32PY9, EC 2.7.1.12
  D-gluconate + ATP => 6-phospho-D-gluconate + ADP + H(+) [RHEA:19433]
